Reaction: ATP + L-Cysteine + MshC <-> Enzyme-cysadenylate-PPi complex (SABIO-RK)

Mycobacterium smegmatis: L-cysteine:1D-myo-inositol 2-amino-2-deoxy-alpha-D-glucopyranoside ligase (EC 6.3.1.13), mshC (A0QZY0). Source: Steady-state and pre-steady-state kinetic analysis of Mycobacterium smegmatis cysteine ligase (MshC) (PMID 17848100).
  MshC + ATP + L-Cysteine => Enzyme-cysadenylate-PPi complex; pH 7.8, 25 °C; concentration(L-Cysteine) 0.001 M, concentration(ATP) 4.5e-05 to 0.00135 M, Kd(ATP) 0.0017 ± 0.0002 M, kcat 9.4 ± 0.7 s^-1